Ortholog: SH2 domain-containing protein 1A
KEGG ortholog K07990
Symbol: SH2D1A, SAP

Pathways:
* IgSF CAM signaling (map04517)
* Natural killer cell mediated cytotoxicity (map04650)

Diseases:
* Other well-defined immunodeficiency syndromes (H00107)
* X-linked lymphoproliferative syndrome (H01969)

Genes in model organisms:
* Homo sapiens (human): SH2D1A
* Mus musculus (house mouse): Sh2d1a
* Rattus norvegicus (rat): Sh2d1a
* Danio rerio (zebrafish): sh2d1ab, sh2d1aa

Cross-references:
* GO: 0005070

References:
* Lo KY et al. SLAM-associated protein as a potential negative regulator in Trk signaling. J Biol Chem 280:41744-52 (2005) doi:10.1074/jbc.M506554200
